Succinate/malate CoA ligase beta subunit
Organism: Homo sapiens
Source: UniProt family, family

Members (2):
SUCLA2, SUCLG2